Reaction: H2O + NADP+ + 10-Formyl-5,8-dideazafolate <-> H+ + NADPH + CO2 + 5,8-Dideazafolate (SABIO-RK)

Rattus norvegicus: formyltetrahydrofolate dehydrogenase (EC 1.5.1.6), Aldh1l1 (P28037). Source: Cysteine 707 is involved in the dehydrogenase activity site of rat 10-formyltetrahydrofolate dehydrogenase (PMID 7822273).
  - NADP+ + H2O + 10-Formyl-5,8-dideazafolate => 5,8-Dideazafolate + H+ + NADPH + CO2; tissue liver; recombinant; pH 7.8, 30 °C; Vmax 1.467e-05 mol s^-1 g^-1, concentration(unknown compound) 0.001 mg/ml, concentration(10-Formyl-5,8-dideazafolate) 5e-07 to 1.8e-05 M, Km(10-Formyl-5,8-dideazafolate) 5.8e-06 M
  - NADP+ + 10-Formyl-5,8-dideazafolate + H2O => NADPH + CO2 + 5,8-Dideazafolate + H+; tissue liver; concentration(10-Formyl-5,8-dideazafolate) 5e-07 to 1.8e-05 M, Km(10-Formyl-5,8-dideazafolate) 6.2e-06 M, concentration(Enzyme) 0.001 mg/ml, Vmax 1.383e-05 mol s^-1 g^-1